Enzyme: malate dehydrogenase (NADP+)
EC 1.1.1.82
Class: Oxidoreductases > Acting on the CH-OH group of donors > With NAD+ or NADP+ as acceptor
Systematic name: (S)-malate:NADP+ oxidoreductase
Also called: NADP+-malic enzyme; NADP+-malate dehydrogenase; malic dehydrogenase (nicotinamide adenine dinucleotide phosphate); malate NADP+ dehydrogenase; NADP+ malate dehydrogenase; NADP+-linked malate dehydrogenase; malate dehydrogenase (NADP+)

Reaction
  (S)-malate + NADP+ = oxaloacetate + NADPH + H+

Reactions in KEGG
  (S)-Malate + NADP+ <=> Oxaloacetate + NADPH + H+ (R00343)

Substrates
  (S)-malate; NADP+

Products
  oxaloacetate; NADPH; H+

Pathways
  Pyruvate metabolism (map00620)
  Carbon fixation in photosynthetic organisms (map00710)
  Metabolic pathways (map01100)
  Microbial metabolism in diverse environments (map01120)

Comment
  Activated by light.

Orthologs
  malate dehydrogenase (NADP+) (K00051): Arabidopsis AT5G58330

History
  EC 1.1.1.82 created 1972

References
  Connelly JL et al. Branched chain alpha-keto acid metabolism. I. Isolation, purification, and partial characterization of bovine liver alpha-ketoisocaproic:alpha-keto-beta-methylvaleric acid dehydrogenase. J Biol Chem 243:1198-203 (1968) PMID:5689906
  Johnson HS. NADP-malate dehydrogenase: photoactivation in leaves of plants with Calvin cycle photosynthesis. Biochem Biophys Res Commun 43:703-9 (1971) PMID:4397919
  Johnson HS and Hatch MD. Properties and regulation of leaf nicotinamide-adenine dinucleotide phosphate-malate dehydrogenase and 'malic' enzyme in plants with the C4-dicarboxylic acid pathway of photosynthesis. Biochem J 119:273-80 (1970) PMID:4395182
